Exosomes secreted by BMSCs, modified with HO-1, deliver miR-124-3p
Mesenchymal stem cell-derived exosomes: an emerging therapeutic strategy for hepatic ischemia-reperfusion injury. Bo Zhao, et al. Stem Cell Res Ther. 2025;16(NA). PMC11998454, F4

Exosomes secreted by BMSCs, modified with HO-1, deliver miR-124-3p. miR-124-3p targets STEAP3, reducing the conversion of Fe³⁺ to Fe²⁺ and promoting the transport of Fe²⁺ via DMT1, thereby regulating the process of ferroptosis. In the Fenton reaction, Fe²⁺ induces lipid peroxidation, increases lipid ROS, and activates ferroptosis, a process that is suppressed by the antioxidant action of GPX4. Additionally, miR-25-3p in the exosomes can inhibit PTEN, thereby regulating the p53 signaling pathway and reducing cell apoptosis

Candidate Homo sapiens genes, from OCR of the figure and alias matching: STEAP3, PTEN, GPX4
